Caption: Schematic representation of the phosphate (Pi) signaling pathway essential for plant adaptation to low Pi concentration. Under Pi deficiency (A), a set of phosphate starvation-induced (PSI) genes are transcriptionally activated through binding of the transcription factor PHOSPHATE STARVATION RESPONSE 1 (PHR1) to the cis-element (P1BS) present in the promoter region of the PSI genes, and subsequently PHT1 and PHO1 mRNAs are induced to be necessary for Pi uptake and translocation in roots. The SPX1/2 and miR399 genes are also activated by PHR1 during Pi starvation. miR399 inhibits the ubiquitin E2 conjugase PHO2 in order to maintain the PHT1 protein activity at the PM. It could be proposed that the Pi signaling is activated for sensing external low Pi through an unknown PM Pi sensor, which induces the low Pi responsive genes PHT1, PHO1, SPX1/2, and miR399, whereas the PHO2 is repressed, thus activating the Pi regulatory pathway to modulate Pi uptake and homeostasis. Under high Pi concentration (B), the Pi signaling pathway is repressed, the diphosphoinositol pentakisphosphate kinases VIH1 and VIH2 function redundantly to synthesize InsP8, and InsP8 can directly bind to the SPX domain of SPX1 and is essential for the interaction between SPX1/2 and PHR1. This interaction leads to the inhibition of PHR1 binding to the cis-element P1BS present in the promoter region of the PSI genes. Thus, the PSI genes, including PHT1, PHO1, SPX1/2, and miR399, are transcriptionally repressed, while the PHO2 is activated to be responsible of the ubiquitination of PHT1 and PHO1 proteins to promote Pi transporters degradation. IPS1 encodes a non-coding RNA and enables post-transcriptional regulation under high Pi through RNA mimicry. IPS1-miR399 matching thus results in the inhibition of the miR399 activity to target PHO2. It is also predicted that there may exist an unknown PM Pi sensor responsible for high Pi sensing. PM, plasma membrane. The arrows and flat-ended lines refer to the positive and negative interactions, respectively. The dotted arrows represent the repression processes.
Paper: Interactions Between Phosphorus, Zinc, and Iron Homeostasis in Nonmycorrhizal and Mycorrhizal Plants. Xianan Xie, et al. Front Plant Sci. 2019;10:1172. PMC6775243, F2
Pathway figure: Schematic representation of the phosphate (Pi) signaling pathway essential for plant adaptation to low Pi concentration
